Text mining of the figure suggests these Homo sapiens genes: MFAP1

Caption: Structure and biosynthesis of petrobactin, the virulence-associated siderophore of Bacillus anthracis. A, petrobactin is a symmetrical, mixed catechol-hydroxy-carboxylate siderophore comprised of a central citric acid moiety, two spermidine arms, and two 3,4-DHBA moieties. The unique 3,4-position of the hydroxyl groups in the catechol confers the stealth characteristics of petrobactin during host infection. B, the asbABCDEF gene cluster, shown with B. anthracis strain Ames labels, encodes the enzymatic machinery required for biosynthesis of petrobactin. Products include NIS synthetases (gray), a nonribosomal peptide synthetase-like aryl transferase system (white), and a 3-dehydroshikimate dehydratase/3,4-DHBA synthase (black). C, shown is the proposed pathway for petrobactin biosynthesis. Left panel, AsbF converts 3-dehydroshikimate to 3,4-DHBA, which is in turn adenylated by AsbC and loaded onto the phosphopantetheine thiol of the aryl-carrier protein AsbD. In vitro, AsbE transfers the 3,4-dihydroxybenzoyl group from AsbD to the primary amino groups of spermidine. Right panel, through regioselective condensation of spermidine with citric acid, AsbA and AsbB form intermediates that subsequently react with 3,4-dihydroxybenzoyl units. The flexibility of AsbB in vitro suggests multiple possible routes for the biosynthesis of petrobactin.
Paper: Functional and Structural Analysis of the Siderophore Synthetase AsbB through Reconstitution of the Petrobactin Biosynthetic Pathway from Bacillus anthracis. Tyler D. Nusca, et al. J Biol Chem. 2012 May 4;287(19):16058-16072. PMC3346087, F1
Pathway figure: Structure and biosynthesis of petrobactin, the virulence-associated siderophore of Bacillus anthracis
